Causal activity model. Organism: Homo sapiens.

1. protein serine/threonine kinase activity, enabled by AKT1 [direct assay: PMID 42344932]
   input: NOD1 [PMID 42344932]
   occurs in: plasma membrane [PMID 42344932]
   part of: positive regulation of nucleotide-binding oligomerization domain containing 1 signaling pathway [PMID 42344932]
   directly positively regulates (+) step 2 (ZDHHC5 protein-cysteine S-palmitoyltransferase activity) [direct assay: PMID 42344932]
2. protein-cysteine S-palmitoyltransferase activity, enabled by ZDHHC5 [direct assay: PMID 31649195]
   input: NOD1 [PMID 31649195]
   occurs in: plasma membrane [PMID 31649195]
   part of: protein localization to plasma membrane (part of positive regulation of nucleotide-binding oligomerization domain containing 1 signaling pathway) [PMID 31649195]
   directly positively regulates (+) step 3 (NOD1 pattern recognition receptor activity) [direct assay: PMID 31649195]
3. pattern recognition receptor activity, enabled by NOD1 [direct assay: PMID 11058605]
   input: RIPK2 [PMID 11058605]
   occurs in: plasma membrane [PMID 17970764]
   part of: nucleotide-binding oligomerization domain containing 1 signaling pathway (part of defense response to bacterium) [PMID 11058605]
   small-molecule activator (+): L-alanyl-gamma-D-glutamyl-meso-diaminopimelic acid

Gene products: AKT1, NOD1, RIPK2, ZDHHC5

Model: Activation of NOD1 signaling pathway by AKT1-ZDHHC5 axis (Human)